Organism: Homo sapiens

Regulation collected from pathway and interaction resources:
- CRBN+CUL4A+DDB1+RBX1 complex inhibits [this gene product] [SIGNOR; PMID 30898011]
- ZKSCAN3 (Zinc finger protein with KRAB and SCAN domains 3) acts on [this gene product] [ARN; PMID 23434374]
- SMCR8 (Guanine nucleotide exchange protein SMCR8) induces transcription of [this gene product] [SIGNOR; PMID 28169830]
- Binding partners, no direction known: BTBD8 [SPIKE; PMID 20562859]; COPS6 [HPRD, SPIKE; PMID 16169070]; DNAJB1 [SPIKE; PMID 20562859]; DNM2 [SPIKE; PMID 20562859]; FLNC [SPIKE; PMID 20562859]; GCN1 [SPIKE; PMID 20562859]; NUDC [SPIKE; PMID 20562859]; PFKP [SPIKE; PMID 20562859]; STRN4 [HPRD, SPIKE; PMID 16169070]

Intercellular roles and location: intracellular

Target: WIPI2
Identifier: Q9Y4P8
Protein name: WD repeat domain phosphoinositide-interacting protein 2